Reaction: an isoflavone (MNXM727227) + a reduced flavin (MNXM728238) + O2 (MNXM735438) = an oxidized flavin (MNXM729100) + a 2'-hydroxyisoflavone (MNXM734518) + H2O (WATER)
Not balanced or not checked.
Compounds:
- an isoflavone (MNXM727227; metacycM:Isoflavones), C15O2*10, charge 0, SMILES [*]C1=C(C2=C([*])C([*])=C([*])C([*])=C2[*])C(=O)C2=C([*])C([*])=C([*])C([*])=C2O1
- a reduced flavin (MNXM728238; chebi:62787), C12H11N4O2*, charge 0, SMILES [*]N1C2=CC(C)=C(C)C=C2NC2=C1NC(=O)NC2=O
- O2 (MNXM735438; chebi:15379), O2, charge 0, SMILES O=O
- an oxidized flavin (MNXM729100; chebi:60531), C12H8N4O2*, charge -1, SMILES [*]N1C2=CC(C)=C(C)C=C2N=C2C(=O)[N-]C(=O)N=C21
- a 2'-hydroxyisoflavone (MNXM734518; metacycM:2-Hydroxyisoflavones), C15HO3*9, charge 0, SMILES [*]C1=C(C2=C(O)C([*])=C([*])C([*])=C2[*])C(=O)C2=C(O1)C([*])=C([*])C([*])=C2[*]
- H2O (WATER; mnx:WATER), H2O, charge 0, SMILES [H]O[H]

The same reaction in each source database:
- MetaCyc: an isoflavone + a reduced [NADPH-hemoprotein reductase] + H+ + dioxygen => a 2'-hydroxyisoflavone + an oxidized [NADPH-hemoprotein reductase] + H2O

Names: isoflavone 2'-hydroxylase
EC numbers: 1.14.14.90 (isoflavone 2'-hydroxylase)
Source identifiers: MetaCyc RXN-11846
MetaNetX MNXR151907
